Relations of Homo sapiens ZNF430 in Comparative Toxicogenomics Database, through Pathway Commons
Pathway Commons computed the links between genes from records about chemicals. Many just mean that two genes share a chemical or a treatment in the cited papers.

ZNF430 has its expression controlled by INS [PMID 28628672].
ZNF430 has its state changed by AQP7 [PMID 11972053, 32406909]; AQP9 [PMID 11972053, 19341753, 32406909]; AS3MT [PMID 28537708, 32406909]; CTSL [PMID 23968587, 32406909]; GSTO1 [PMID 16930657, 32406909]; PNP [PMID 12928150, 19248796, 32406909]; SLCO1B1 [PMID 16479312, 32406909].
ZNF430 is affected by 17beta-estradiol [PMID 22574217]; 3-isobutyl-1-methyl-7H-xanthine [PMID 28628672]; Lactic Acid [PMID 30851411]; Vitamin E [PMID 19244175]; aflatoxin B1 [PMID 30157460]; all-trans-retinoic acid [PMID 33167477]; arsenite(3-) [PMID 32406909]; benzo[a]pyrene [PMID 32234424]; benzo[a]pyrene diol epoxide I [PMID 20018196]; bisphenol A [PMID 28628672]; chloropicrin [PMID 26352163, 28476498]; cobalt dichloride [PMID 19376846]; copper(II) sulfate [PMID 19549813]; cyclosporin A [PMID 25562108]; dexamethasone [PMID 28628672]; ethyl methanesulfonate [PMID 23649840]; formaldehyde [PMID 20655997, 23649840]; gold molecular entity [PMID 34973136]; hydrogen peroxide [PMID 21179406]; indometacin [PMID 28628672]; isotretinoin [PMID 20436886]; methyl methanesulfonate [PMID 23649840]; paracetamol [PMID 22230336]; sodium arsenite [PMID 29301061]; succimer [PMID 26378955].
ZNF430 is affected by sunitinib [PMID 31533062]; valproic acid [PMID 25979313].
ZNF430 is in a complex with G3BP1.